kif6 (ZFIN:ZDB-GENE-061027-130)
Organism: Danio rerio
Type: Gene Ontology causal activity model

Annotated activities:
- kif6 acts causally upstream of or within spinal cord development [mutant phenotype: PMID 25283277]
Other statements:
- kif6 (located in ciliary base) [direct assay: PMID 25139857]